ferric enterobactin (cpd27027) in ModelSEED biochemistry

formula C30H21FeN3O15, charge -3, mass 725.401; SMILES O=C1N[C@H]2COC(=O)[C@@H]3COC(=O)[C@H](COC2=O)NC(=O)c2cccc4c2[O][Fe-3]25([O]c6cccc1c6[O]2)([O]c1cccc(c1[O]5)C(=O)N3)[O]4; InChIKey NGILTSZTOFYVBF-UVJOBNTFSA-N

Synonyms: Fe(III)-enterobactin; Fe3+-enterobactin complex; FeEnt; [Fe(ent)](3-); ferric enterobactin complex; ferric enterochelin; ferric-enterobactin; ferric-enterobactin complex

MetaCyc FERRIC-ENTEROBACTIN-COMPLEX; ChEBI 28199

Formed in:
- H2O [inside] + ATP [inside] + ferric enterobactin [outside] => ADP [inside] + Phosphate [inside] + H+ [inside] + ferric enterobactin [inside] (rxn27626, EC 3.6.3.34, 7.2.2.q)
- ferric enterobactin [outside] <=> ferric enterobactin [inside] (rxn28564)
- Enterobactin + Fe+3 <=> 6 H+ + ferric enterobactin (rxn60620)
- H+ [outside] + ferric enterobactin [outside] <=> H+ [inside] + ferric enterobactin [outside] (rxn60747)
Consumed in:
- H2O + ferric enterobactin <=> H+ + ferric 2,3-dihydroxybenzoylserine (rxn26460, EC 3.1.1.v)
- 3 H2O + H+ + ferric enterobactin => 2 2,3-Dihydroxy-N-benzoyl-L-serine + dihydroxybenzoylserine-iron (rxn49928)